guanosine deoxyribonucleotides de novo biosynthesis
Source: HumanCyc, through Pathway Commons. Organism: Homo sapiens.
The pairs below are inferred automatically from reactions and complexes. Any citations are for those, not for the pair itself.

Relations between its molecules:
- Each of RRM1, RRM2 catalyses a step that precedes the step catalysed by NME1, NME2 [PMID 9924799, 14729598, 16376858]; NME2P1, NME5, NME7 [PMID 16376858]; NME3, NME6 [PMID 14729598, 16376858]; NME4 [PMID 9098850, 9099850, 16376858].
- RRM2B catalyses a step that precedes the step catalysed by NME1, NME2 [PMID 6997299, 7050910, 8483833, 9924799]; NME2P1, NME3, NME5, NME6, NME7; NME4 [PMID 9098850, 9099850].
- dGDP(3-) is consumed under control of NME1, NME2 [PMID 1851158, 7050910, 9488696, 9924799, 11277919, 12972261 and 1 more]; NME2P1, NME3, NME5, NME6, NME7; NME4 [PMID 9098850, 9099850, 9488696, 10799505, 18635542].
- dGDP(3-) is used to produce dGTP(4-) [PMID 1851158, 9488696, 10799505, 11277919, 12972261, 13211603 and 1 more].
- Each of NME1, NME2 controls production of dGTP(4-) [PMID 1851158, 9488696, 9924799, 11277919, 12972261, 13211603].
- Each of NME2P1, NME3, NME5, NME6, NME7 controls production of dGTP(4-).
- NME4 controls production of dGTP(4-) [PMID 9098850, 9488696, 10799505, 18635542].
- Each of RRM1, RRM2 controls production of dGDP(3-) [PMID 14729598, 16376858].
- RRM2B controls production of dGDP(3-).
- Found in complexes with one another: RRM1, RRM2 [PMID 14681455, 18997010, 24600515].
- Found in complexes with one another: RRM1, RRM2B [PMID 14681455, 18997010, 24600515].
- Found in complexes with one another: NME1, NME2.

Genes (11): NME1, NME2, NME2P1, NME3, NME4, NME5, NME6, NME7, RRM1, RRM2, RRM2B
Small molecules (2): dGDP(3-); dGTP(4-)